CD79B: pathway-derived functional interactions
Reactome functional interaction network. Organism: Homo sapiens.

- CD79B acts on [activation, inhibition] CSK.
- CD79B acts on [activation, same complex, same reaction, shared input] CD22.
- CD79B acts on [activation, same reaction] CD19, PIK3CA, PIK3R1, VAV2.
- CD79B acts on [activation] DAPP1, DOK1, MTOR, PTEN, RPS6KB1, SHC1.
- CD79B acts on and is acted on by [activation, catalysis, same complex, shared input] GRB2, SOS1.
- CD79B acts on and is acted on by [activation] RASA1.
- CD79B acts on and is acted on by [catalysis, same complex, shared input] BLNK, BTK, CD79A, IGHD, IGHM, IGHV, IGHV1-2, IGHV1-46, IGHV1-69, IGHV2-5, IGHV2-70, IGHV3-11, IGHV3-13, IGHV3-23, IGHV3-30, IGHV3-33, IGHV3-48, IGHV3-53, IGHV3-7, IGHV3-9, IGHV4-34, IGHV4-39, IGHV4-59, IGHV7-81, IGKC, IGKV1-12, IGKV1-16, IGKV1-17, IGKV1-33, IGKV1-39, IGKV1-5, IGKV1D-12, IGKV1D-16, IGKV2-29, IGKV2-30, IGKV2D-28, IGKV2D-30, IGKV2D-40, IGKV3-11, IGKV3-15, IGKV3-20, IGKV3D-20, IGKV4-1, IGKV5-2, IGLC1, IGLC2, IGLC3, IGLC6, IGLC7, IGLV, IGLV1-40, IGLV1-44, IGLV1-47, IGLV1-51, IGLV2-11, IGLV2-14, IGLV2-23, IGLV2-8, IGLV3-1, IGLV3-19, IGLV3-21, IGLV3-25, IGLV3-27, IGLV6-57, IGLV7-43, NCK1, PLCG2, SH3KBP1, VAV1.
- CD79B acts on and is inhibited (-) by [activation, inhibition] INPP5D.
- CD79B inhibits (-) and is acted on by [catalysis, inhibition, same complex, shared input] LYN.
- CD79B inhibits (-) and is acted on by [catalysis, inhibition] BLK, FYN.
- CD79B is acted on by [activation] PTPRC.
- CD79B is acted on by [catalysis, inhibition, same complex, shared input] SYK.
- CD79B is acted on by [expression control] BCL11A, EP300, ETS1, POLR3A, POU2F1, POU2F2, TCF12, YY1.
- CD79B is functionally linked, without direction, to [same complex, same reaction, shared input] JAK2.
- CD79B is functionally linked, without direction, to [same complex, shared input] BASH, CD72, FCGR2B.
- CD79B is functionally linked, without direction, to [same complex] BCR/ABL FUSION.
- CD79B is inhibited by (-) [inhibition, same complex, same reaction, shared input] PTPN6.
- CD79B is inhibited by (-) [inhibition] IBTK, PAG1, SH3BP5.